Organism: Mus musculus
Source: PhosphoSitePlus regulatory sites

Modified sites with a known effect (2):
- K94 ubiquitylation: IGETGSGkTTQIPQY | domain DEAD | function: protein degradation | PMID 36403931
- T482 phosphorylation: KDDQLTLtPIGRKMA | function: protein degradation | PMID 36403931

Protein: Dhx33 (DEAH-box helicase 33)
Protein type: EC 3.6.4.13; Helicase; Nucleolus
UniProt: Q80VY9
